Target: DUSP13B
Organism: Homo sapiens
Identifier: Q9UII6
Protein name: Dual specificity protein phosphatase 13B

Regulation collected from pathway and interaction resources:
ACVR1 (Activin receptor type-1) acts on DUSP13B [HPRD, PhosphoPoint; PMID 15761153]
TGFBR1 (TGF-beta receptor type-1) acts on DUSP13B [HPRD, PhosphoPoint; PMID 15761153]
E2F4 (Transcription factor E2F4) regulates transcription of DUSP13B [HTRIdb; PMID 17531812]
Binding partners, no direction known: CALCOCO1 [HuRI, IntAct; PMID 25416956, 32296183]; CCDC85B [HPRD, SPIKE; PMID 16189514]; LMNA [HINT, HuRI, IntAct; PMID 24623722, 25416956, 31515488, 32296183]

Intercellular roles and location: intracellular, transmembrane, transmembrane predicted